HPSE: innate immunity interactions
Curated in InnateDB. Organism: Homo sapiens.

- PRG2 (eosinophil major basic protein) physically associates with HPSE (physical association). coimmunoprecipitation, eosinophil, PMID 15100677
- PRG2 (eosinophil major basic protein) physically associates with HPSE (physical association). confocal microscopy, eosinophil, PMID 15100677